MNXR169782: reaction in the MetaNetX namespace

Reaction: diphosphate (MNXM11) + 14,15-epoxy-(5Z,8Z,11Z)-eicosatrienoyl-CoA (MNXM163123) + AMP (MNXM728294) = ATP (MNXM3) + 14,15-epoxy-(5Z,8Z,11Z)-eicosatrienoate (MNXM6053) + CoA (MNXM727276)
Mass and charge balanced.
Compounds:
- diphosphate (MNXM11; chebi:33019), HO7P2, charge -3, SMILES [H]OP(=O)([O-])OP(=O)([O-])[O-]
- 14,15-epoxy-(5Z,8Z,11Z)-eicosatrienoyl-CoA (MNXM163123; chebi:136117), C41H62N7O18P3S, charge -4, SMILES CCCCCC1OC1C/C=C\C/C=C\C/C=C\CCCC(=O)SCCNC(=O)CCNC(=O)[C@H](O)C(C)(C)COP(=O)([O-])OP(=O)([O-])OC[C@H]1O[C@@H](N2C=NC3=C2N=CN=C3N)[C@H](O)[C@@H]1OP(=O)([O-])[O-]
- AMP (MNXM728294; chebi:456215), C10H12N5O7P, charge -2, SMILES NC1=NC=NC2=C1N=CN2[C@@H]1O[C@H](COP(=O)([O-])[O-])[C@@H](O)[C@H]1O
- ATP (MNXM3; chebi:30616), C10H12N5O13P3, charge -4, SMILES NC1=NC=NC2=C1N=CN2[C@@H]1O[C@H](COP(=O)([O-])OP(=O)([O-])OP(=O)([O-])[O-])[C@@H](O)[C@H]1O
- 14,15-epoxy-(5Z,8Z,11Z)-eicosatrienoate (MNXM6053; chebi:84024), C20H31O3, charge -1, SMILES CCCCCC1OC1C/C=C\C/C=C\C/C=C\CCCC(=O)[O-]
- CoA (MNXM727276; chebi:57287), C21H32N7O16P3S, charge -4, SMILES CC(C)(COP(=O)([O-])OP(=O)([O-])OC[C@H]1O[C@@H](N2C=NC3=C2N=CN=C3N)[C@H](O)[C@@H]1OP(=O)([O-])[O-])[C@@H](O)C(=O)NCCC(=O)NCCS

The same reaction in each source database:
- Rhea 52016: 14,15-epoxy-(5Z,8Z,11Z)-eicosatrienoate + ATP + CoA = 14,15-epoxy-(5Z,8Z,11Z)-eicosatrienoyl-CoA + AMP + diphosphate
